Organism: Escherichia coli str. K-12 substr. MG1655
Source: Abasy Atlas

Activated targets (140):
- prpD (b0334), 2-methylcitrate dehydratase: weak evidence
- prpE (b0335), propionyl-CoA synthetase: weak evidence
- norW (b2711), NADH:flavorubredoxin reductase: strong evidence
- norV (b2710), flavorubredoxin: strong evidence
- xapB (b2406), xanthosine:H+ symporter XapB: strong evidence
- sroC, SroC: weak evidence
- rhaD (b3902), rhamnulose-1-phosphate aldolase monomer: weak evidence
- rseB (b2571): strong evidence
- rseC (b2570), SoxR and σE factor regulatory protein RseC: strong evidence
- rseA (b2572), anti-sigma factor: strong evidence
- emrD (b3673), multidrug efflux transporter EmrD: weak evidence
- focB (b2492), FocB formate FNT transporter: strong evidence
- rseD, rpoE leader peptide: strong evidence
- prpC (b0333), 2-methylcitrate synthase: weak evidence
- hyfJ (b2490), hydrogenase 4 component J, putative protein processing element: strong evidence
- hyfI (b2489), hydrogenase 4, small subunit: strong evidence
- hyfH (b2488), hydrogenase 4, component H: strong evidence
- hyfC (b2483), hydrogenase 4, component C: strong evidence
- hyfB (b2482), hydrogenase 4, component B: strong evidence
- hyfA (b2481), hydrogenase 4, component A: strong evidence
- hyfG (b2487), hydrogenase 4, large subunit: strong evidence
- hyfF (b2486), hydrogenase 4, component F: strong evidence
- hyfE (b2485), hydrogenase 4, component E: strong evidence
- hyfD (b2484), hydrogenase 4, component D: strong evidence
- pspG (b4050), phage shock protein G: strong evidence
- zraR (b4004), ZraR transcriptional activator: weak evidence
- hyfR (b2491), HyfR DNA-binding transcriptional activator: strong evidence
- rtcA (b4475), RNA 3'-terminal phosphate cyclase: strong evidence
- zraP (b4002), zinc homeostasis protein: weak evidence
- astD (b1746), aldehyde dehydrogenase: strong evidence
- pspB (b1305), stimulates PspC-mediated transcriptional activation of the psp operon; antitoxin of a PspC-PspB toxin-antitoxin pair: strong evidence
- hycG (b2719), hydrogenase 3 and formate hydrogenlyase complex, HycG subunit: strong evidence
- hypE (b2730), hydrogenase maturation protein, carbamoyl dehydratase: strong evidence
- hypD (b2729), HypD, scaffold protein for assembly of the Fe-(CN)2CO cofactor: strong evidence
- hypF (b2712), hydrogenase maturation protein, carbamoyltransferase: strong evidence
- hypA (b2726), accessory protein for nickel incorporation into hydrogenase 3: strong evidence
- ddpF (b1483), YddO: weak evidence
- hypC (b2728), HypC, protein involved in hydrogenase 3 maturation: strong evidence
- hypB (b2727), accessory protein for nickel incorporation into hydrogenase isoenzymes: strong evidence
- radD, DNA repair helicase RadD: weak evidence
- acrD (b2470), AcrAD-TolC multidrug efflux system - permease subunit: weak evidence
- hisM (b2307), lysine/arginine/ornithine ABC transporter / histidine ABC transporter - membrane subunit: weak evidence
- hisJ (b2309), histidine ABC transporter - periplasmic binding protein: weak evidence
- flhC (b1891), FlhC: weak evidence
- hisP (b2306), lysine / arginine / ornithine ABC transporter / histidine ABC transporter - ATP binding subunit: weak evidence
- hisQ (b2308), lysine / arginine / ornithine ABC transporter / histidine ABC transporter - membrane subunit: weak evidence
- flhD (b1892), FlhD: weak evidence
- rtcR (b3422), RtcR DNA-binding transcriptional activator: weak evidence
- b4441, ncRNA: strong evidence
- yeaH (b1784), conserved protein: weak evidence
- ssnA (b2879), predicted chlorohydrolase/aminohydrolase: weak evidence
- hydN (b2713), putative electron transport protein HydN: strong evidence
- dcuD (b3227), YhcL DcuC transporter: weak evidence
- rpoE (b2573), RNA polymerase, sigma 24 (sigma E) factor: strong evidence
- rpoH (b3461), RNA polymerase, sigma 32 (sigma H) factor: strong evidence
- amtB (b0451), AmtB: weak evidence
- xdhA (b2866), xanthine dehydrogenase subunit: strong evidence
- gnsA (b4517), predicted regulator of phosphatidylethanolamine synthesis: strong evidence
- ymjE, protein YmjE: weak evidence
- argT (b2310), lysine / arginine / ornithine ABC transporter - periplasmic binding protein: weak evidence
- patA (b3073), putrescine aminotransferase: strong evidence
- gltK (b0653), glutamate / aspartate ABC transporter - membrane subunit: weak evidence
- gltJ (b0654), glutamate / aspartate ABC transporter - membrane subunit: weak evidence
- gltL (b0652), glutamate / aspartate ABC transporter - ATP binding subunit: weak evidence
- fdhF (b4079), formate dehydrogenase H: strong evidence
- htpG (b0473), HtpG monomer: weak evidence
- pspH, ncRNA: strong evidence
- zraS (b4003), ZraS sensory histidine kinase: weak evidence
- rtcB (b3421), RNA ligase: strong evidence
- astB (b1745), N-succinylarginine dihydrolase: strong evidence
- pspD (b1307), peripheral inner membrane phage-shock protein: strong evidence
- pspC (b1306), PspC transcriptional regulator; toxin of a PspC-PspB toxin-antitoxin pair: strong evidence
- astE (b1744), succinylglutamate desuccinylase: strong evidence
- pspA (b1304), regulatory protein for the phage shock protein operon: strong evidence
- potI (b0857), putrescine ABC transporter - membrane subunit: weak evidence
- potH (b0856), putrescine ABC transporter - membrane subunit: weak evidence
- potG (b0855), putrescine ABC transporter - ATP binding subunit: weak evidence
- potF (b0854), putrescine ABC transporter - periplasmic binding protein: weak evidence
- relA (b2784), GDP pyrophosphokinase/GTP pyrophosphokinase: strong evidence
- prpB (b0331), 2-methylisocitrate lyase: weak evidence
- yaaU (b0045), predicted transporter YaaU: weak evidence
- gltI (b0655), glutamate / aspartate ABC transporter - periplasmic binding protein: weak evidence
- ygfK (b2878), predicted oxidoreductase, Fe-S subunit: weak evidence
- rcdB, putative DNA-binding transcriptional regulator YhjC: weak evidence
- yhdW (b3268), YhdW: weak evidence
- yhdZ (b3271), YhdZ: weak evidence
- puuP (b1296), putrescine:H+ symporter PuuP: weak evidence
- yhdX (b3269), YhdX: weak evidence
- hycD (b2722), hydrogenase 3, membrane subunit: strong evidence
- hycE (b2721), hydrogenase 3, large subunit: strong evidence
- hycF (b2720), formate hydrogenlyase complex iron-sulfur protein: strong evidence
- yahE (b0319), predicted protein: weak evidence
- hycA (b2725), regulator of the transcriptional regulator FhlA: strong evidence
- hycB (b2724), hydrogenase 3, Fe-S subunit: strong evidence
- hycC (b2723), hydrogenase 3, membrane subunit: strong evidence
- hycH (b2718), protein required for maturation of hydrogenase 3: strong evidence
- hycI (b2717), hydrogenase 3 maturation protease: strong evidence
- ibpB (b3686), small heat shock protein IbpB: strong evidence
- atoB (b2224), AtoB: weak evidence
- atoA (b2222), acetyl-CoA:acetoacetyl-CoA transferase, β subunit: weak evidence
- atoD (b2221), acetyl-CoA:acetoacetyl-CoA transferase, α subunit: weak evidence
- atoE (b2223), predicted short chain fatty acid transporter: weak evidence
- nikB (b3477), nickel ABC transporter - membrane subunit: weak evidence
- nikC (b3478), nickel ABC transporter - membrane subunit: weak evidence
- nikA (b3476), nickel ABC transporter - periplasmic binding protein: weak evidence
- nikD (b3479), nickel ABC transporter - ATP binding subunit: weak evidence
- nikE (b3480), nickel ABC transporter - ATP binding subunit: weak evidence
- actP (b4067), acetate/glycolate:cation symporter: weak evidence
- yhdY (b3270), YhdY: weak evidence
- nikR (b3481), NikR DNA-binding transcriptional repressor, Ni-binding: weak evidence
- rutB (b1011), peroxyureidoacrylate / ureidoacrylate amido hydrolase: weak evidence
- rutA (b1012), pyrimidine oxygenase: weak evidence
- rutG (b1006), uracil:H+ symporter RutG: weak evidence
- rutF (b1007), flavin reductase: weak evidence
- rutE (b1008), predicted malonic semialdehyde reductase: weak evidence
- rutD (b1009), predicted aminoacrylate hydrolase: weak evidence
- astA (b1747), arginine succinyltransferase: strong evidence
- glnK (b0450), GlnK: weak evidence
- nac (b1988), Nac DNA-binding transcriptional dual regulator: strong evidence
- xdhB (b2867), xanthine dehydrogenase subunit, FAD-binding domain: strong evidence
- glnH (b0811), glutamine ABC transporter - periplasmic binding protein: strong evidence
- ddpX (b1488), D-Ala-D-Ala dipeptidase: weak evidence
- glnL (b3869), NtrB: strong evidence
- glnA (b3870), GlnA: strong evidence
- glnG (b3868), NtrC transcriptional dual regulator: strong evidence
- ddpD (b1484), YddP: weak evidence
- glnQ (b0809), glutamine ABC transporter - ATP binding subunit: strong evidence
- glnP (b0810), glutamine ABC transporter - membrane subunit: strong evidence
- ddpA (b1487), YddS: weak evidence
- ddpB (b1486), YddR: weak evidence
- ddpC (b1485), YddQ: weak evidence
- chaC (b1218), predicted cation transport protein: weak evidence
- pspE (b1308), thiosulfate sulfurtransferase: strong evidence
- yeaG (b1783), protein kinase: weak evidence
- rutC (b1010), predicted aminoacrylate peracid reductase: weak evidence
- aslB (b3800), predicted anaerobic sulfatase maturation enzyme: weak evidence
- xdhC (b2868), xanthine dehydrogenase, Fe-S subunit: strong evidence
- astC (b1748), succinylornithine transaminase: strong evidence
- fhlA (b2731), FhlA transcriptional activator: strong evidence
- glpQ (b2239), GlpQ: strong evidence

Regulon: rpoN regulon
Regulator gene: b3202, RNA polymerase sigma factor RpoN
